Pathway figure: Metabolic Alterations Induce Oxidative Stress in Diabetic and Failing Hearts: Different Pathways, Same Outcome
Paper: Metabolic Alterations Induce Oxidative Stress in Diabetic and Failing Hearts: Different Pathways, Same Outcome. David Roul, et al. Antioxid Redox Signal. 2015 Jun 10;22(17):1502-1514. PMC4449624, F5

Caption: Paradoxical effect of oxidative penthose pathway-derived NADPH as substrate for superoxide-generating enzymes in the failing heart. In the presence of NADPH oxidase upregulation and uncoupled NOS, NADPH generated by the oxidative penthose pathway may paradoxically fuel superoxide production. GP, glutathione peroxidase; GR, glutathione reductase; GSH, reduced glutathione; GSSG, oxidized glutathione; NOS, nitric oxide synthase; SOD, superoxide dismutase.
